Intestinal microbiome-mediated resistance against vibriosis for Cynoglossus semilaevis
Intestinal microbiome-mediated resistance against vibriosis for Cynoglossus semilaevis. Qian Zhou, et al. Microbiome. 2022;10:153. PMC9503257, F6

Proposed regulatory networks involved in anti-infection associated metabolism pathway in C. semilaevis. A Steroid, steroid hormone, and bile acid (BA) biosynthesis metabolism. B Biosynthesis of unsaturated fatty acids (UFAs). C Immune signaling transduction pathways. The enriched pathway of the DEGs (|log2(FoldChange)| > 1 and adjusted p < 0.05) that have significant associations (Spearman rank correlations ≥ 0.5 or ≤ −0.5, hypothesis test, p < 0.05) with microbes (relative abundance ≥ 0.1% and coverage > 10% samples) were selected. Differences in host gene expression and microbe abundances in two families are shown along the pathway: the red bold words were the KOs that were involved in the anti-infection associated metabolism pathways. The upward and downward red arrows indicate the DEGs were up-expressed and down-expressed in the resistant family, respectively. While the upward and downward purple arrows indicate the microbes were more abundant in the resistant (orange box) and susceptible families (green box), respectively. The red and blue boxes in the top right sub-figure represent the abundance (TPM) of genes in the resistant and susceptible families, respectively. While the orange and green boxes in the top right sub-figure represent the relative abundance of intestinal microbes in the resistant and susceptible families, respectively. “*” means the microbes were significantly differentiated (p < 0.05) in relative abundance between the resistant and susceptible families of C. semilaevis

Possible Homo sapiens genes, matched automatically to the figure's text: CYP27A1, TLR1, TLR2, RAC1, ELOVL5, ACOX1, TRAF3, TLR3, TANK, TBK1, IRF7, IRF3
